Reactions recorded in HMDB (Homo sapiens)

7-[4-(1,2-dihydroxyethyl)-5,11,12,13-tetrahydroxy-8-oxo-3,7-dioxatricyclo[7.4.0.0²,⁶]trideca-1(13),9,11-trien-10-yl]-3,4,8,9,10-pentahydroxy-6-oxo-6H-benzo[c]chromene-1-carboxylic acid = 6-[(10-{1-carboxy-3,4,8,9,10-pentahydroxy-6-oxo-6H-benzo[c]chromen-7-yl}-4-(1,2-dihydroxyethyl)-5,11,13-trihydroxy-8-oxo-3,7-dioxatricyclo[7.4.0.0²,⁶]trideca-1(13),9,11-trien-12-yl)oxy]-3,4,5-trihydroxyoxane-2-carboxylic acid
7-[4-(1,2-dihydroxyethyl)-5,11,12,13-tetrahydroxy-8-oxo-3,7-dioxatricyclo[7.4.0.0²,⁶]trideca-1(13),9,11-trien-10-yl]-3,4,8,9,10-pentahydroxy-6-oxo-6H-benzo[c]chromene-1-carboxylic acid = 6-[(10-{1-carboxy-3,4,8,9,10-pentahydroxy-6-oxo-6H-benzo[c]chromen-7-yl}-4-(1,2-dihydroxyethyl)-5,11,12-trihydroxy-8-oxo-3,7-dioxatricyclo[7.4.0.0²,⁶]trideca-1(13),9,11-trien-13-yl)oxy]-3,4,5-trihydroxyoxane-2-carboxylic acid
7-[4-(1,2-dihydroxyethyl)-5,11,12,13-tetrahydroxy-8-oxo-3,7-dioxatricyclo[7.4.0.0²,⁶]trideca-1(13),9,11-trien-10-yl]-3,4,8,9,10-pentahydroxy-6-oxo-6H-benzo[c]chromene-1-carboxylic acid = 6-{7-[4-(1,2-dihydroxyethyl)-5,11,12,13-tetrahydroxy-8-oxo-3,7-dioxatricyclo[7.4.0.0²,⁶]trideca-1(13),9,11-trien-10-yl]-3,4,8,9,10-pentahydroxy-6-oxo-6H-benzo[c]chromene-1-carbonyloxy}-3,4,5-trihydroxyoxane-2-carboxylic acid
7-[4-(1,2-dihydroxyethyl)-5,11,12,13-tetrahydroxy-8-oxo-3,7-dioxatricyclo[7.4.0.0²,⁶]trideca-1(13),9,11-trien-10-yl]-3,4,8,9,10-pentahydroxy-6-oxo-6H-benzo[c]chromene-1-carboxylic acid = 3,4,8,9,10-pentahydroxy-6-oxo-7-{5,11,12,13-tetrahydroxy-4-[1-hydroxy-2-(sulfooxy)ethyl]-8-oxo-3,7-dioxatricyclo[7.4.0.0²,⁶]trideca-1(13),9,11-trien-10-yl}-6H-benzo[c]chromene-1-carboxylic acid
7-[4-(1,2-dihydroxyethyl)-5,11,12,13-tetrahydroxy-8-oxo-3,7-dioxatricyclo[7.4.0.0²,⁶]trideca-1(13),9,11-trien-10-yl]-3,4,8,9,10-pentahydroxy-6-oxo-6H-benzo[c]chromene-1-carboxylic acid = 7-[4-(1,2-dihydroxyethyl)-11,12,13-trihydroxy-8-oxo-5-(sulfooxy)-3,7-dioxatricyclo[7.4.0.0²,⁶]trideca-1(13),9,11-trien-10-yl]-3,4,8,9,10-pentahydroxy-6-oxo-6H-benzo[c]chromene-1-carboxylic acid
7-[4-(1,2-dihydroxyethyl)-5,11,12,13-tetrahydroxy-8-oxo-3,7-dioxatricyclo[7.4.0.0²,⁶]trideca-1(13),9,11-trien-10-yl]-3,4,8,9,10-pentahydroxy-6-oxo-6H-benzo[c]chromene-1-carboxylic acid = 3,4,8,9,10-pentahydroxy-6-oxo-7-{5,11,12,13-tetrahydroxy-4-[2-hydroxy-1-(sulfooxy)ethyl]-8-oxo-3,7-dioxatricyclo[7.4.0.0²,⁶]trideca-1(13),9,11-trien-10-yl}-6H-benzo[c]chromene-1-carboxylic acid
2-[4-(1,2-dihydroxyethyl)-5,11,12,13-tetrahydroxy-8-oxo-3,7-dioxatricyclo[7.4.0.0²,⁶]trideca-1(13),9,11-trien-10-yl]-3,4,8,9,10-pentahydroxy-6-oxo-6H-benzo[c]chromene-1-carboxylic acid = 2-({2-[4-(1,2-dihydroxyethyl)-5,11,12,13-tetrahydroxy-8-oxo-3,7-dioxatricyclo[7.4.0.0²,⁶]trideca-1(13),9,11-trien-10-yl]-3,4,8,9,10-pentahydroxy-6-oxo-6H-benzo[c]chromen-1-yl}formamido)acetic acid
2-[4-(1,2-dihydroxyethyl)-5,11,12,13-tetrahydroxy-8-oxo-3,7-dioxatricyclo[7.4.0.0²,⁶]trideca-1(13),9,11-trien-10-yl]-3,4,8,9,10-pentahydroxy-6-oxo-6H-benzo[c]chromene-1-carboxylic acid = 6-({1-carboxy-2-[4-(1,2-dihydroxyethyl)-5,11,12,13-tetrahydroxy-8-oxo-3,7-dioxatricyclo[7.4.0.0²,⁶]trideca-1(13),9,11-trien-10-yl]-3,4,8,9-tetrahydroxy-6-oxo-6H-benzo[c]chromen-10-yl}oxy)-3,4,5-trihydroxyoxane-2-carboxylic acid
2-[4-(1,2-dihydroxyethyl)-5,11,12,13-tetrahydroxy-8-oxo-3,7-dioxatricyclo[7.4.0.0²,⁶]trideca-1(13),9,11-trien-10-yl]-3,4,8,9,10-pentahydroxy-6-oxo-6H-benzo[c]chromene-1-carboxylic acid = 6-({1-carboxy-2-[4-(1,2-dihydroxyethyl)-5,11,12,13-tetrahydroxy-8-oxo-3,7-dioxatricyclo[7.4.0.0²,⁶]trideca-1(13),9,11-trien-10-yl]-4,8,9,10-tetrahydroxy-6-oxo-6H-benzo[c]chromen-3-yl}oxy)-3,4,5-trihydroxyoxane-2-carboxylic acid
2-[4-(1,2-dihydroxyethyl)-5,11,12,13-tetrahydroxy-8-oxo-3,7-dioxatricyclo[7.4.0.0²,⁶]trideca-1(13),9,11-trien-10-yl]-3,4,8,9,10-pentahydroxy-6-oxo-6H-benzo[c]chromene-1-carboxylic acid = 6-({1-carboxy-2-[4-(1,2-dihydroxyethyl)-5,11,12,13-tetrahydroxy-8-oxo-3,7-dioxatricyclo[7.4.0.0²,⁶]trideca-1(13),9,11-trien-10-yl]-3,8,9,10-tetrahydroxy-6-oxo-6H-benzo[c]chromen-4-yl}oxy)-3,4,5-trihydroxyoxane-2-carboxylic acid
2-[4-(1,2-dihydroxyethyl)-5,11,12,13-tetrahydroxy-8-oxo-3,7-dioxatricyclo[7.4.0.0²,⁶]trideca-1(13),9,11-trien-10-yl]-3,4,8,9,10-pentahydroxy-6-oxo-6H-benzo[c]chromene-1-carboxylic acid = 6-({1-carboxy-2-[4-(1,2-dihydroxyethyl)-5,11,12,13-tetrahydroxy-8-oxo-3,7-dioxatricyclo[7.4.0.0²,⁶]trideca-1(13),9,11-trien-10-yl]-3,4,9,10-tetrahydroxy-6-oxo-6H-benzo[c]chromen-8-yl}oxy)-3,4,5-trihydroxyoxane-2-carboxylic acid
2-[4-(1,2-dihydroxyethyl)-5,11,12,13-tetrahydroxy-8-oxo-3,7-dioxatricyclo[7.4.0.0²,⁶]trideca-1(13),9,11-trien-10-yl]-3,4,8,9,10-pentahydroxy-6-oxo-6H-benzo[c]chromene-1-carboxylic acid = 6-({1-carboxy-2-[4-(1,2-dihydroxyethyl)-5,11,12,13-tetrahydroxy-8-oxo-3,7-dioxatricyclo[7.4.0.0²,⁶]trideca-1(13),9,11-trien-10-yl]-3,4,8,10-tetrahydroxy-6-oxo-6H-benzo[c]chromen-9-yl}oxy)-3,4,5-trihydroxyoxane-2-carboxylic acid
2-[4-(1,2-dihydroxyethyl)-5,11,12,13-tetrahydroxy-8-oxo-3,7-dioxatricyclo[7.4.0.0²,⁶]trideca-1(13),9,11-trien-10-yl]-3,4,8,9,10-pentahydroxy-6-oxo-6H-benzo[c]chromene-1-carboxylic acid = 6-[(10-{1-carboxy-3,4,8,9,10-pentahydroxy-6-oxo-6H-benzo[c]chromen-2-yl}-4-(1,2-dihydroxyethyl)-5,12,13-trihydroxy-8-oxo-3,7-dioxatricyclo[7.4.0.0²,⁶]trideca-1(9),10,12-trien-11-yl)oxy]-3,4,5-trihydroxyoxane-2-carboxylic acid
2-[4-(1,2-dihydroxyethyl)-5,11,12,13-tetrahydroxy-8-oxo-3,7-dioxatricyclo[7.4.0.0²,⁶]trideca-1(13),9,11-trien-10-yl]-3,4,8,9,10-pentahydroxy-6-oxo-6H-benzo[c]chromene-1-carboxylic acid = 6-[(10-{1-carboxy-3,4,8,9,10-pentahydroxy-6-oxo-6H-benzo[c]chromen-2-yl}-4-(1,2-dihydroxyethyl)-5,11,13-trihydroxy-8-oxo-3,7-dioxatricyclo[7.4.0.0²,⁶]trideca-1(13),9,11-trien-12-yl)oxy]-3,4,5-trihydroxyoxane-2-carboxylic acid
2-[4-(1,2-dihydroxyethyl)-5,11,12,13-tetrahydroxy-8-oxo-3,7-dioxatricyclo[7.4.0.0²,⁶]trideca-1(13),9,11-trien-10-yl]-3,4,8,9,10-pentahydroxy-6-oxo-6H-benzo[c]chromene-1-carboxylic acid = 6-[(10-{1-carboxy-3,4,8,9,10-pentahydroxy-6-oxo-6H-benzo[c]chromen-2-yl}-4-(1,2-dihydroxyethyl)-5,11,12-trihydroxy-8-oxo-3,7-dioxatricyclo[7.4.0.0²,⁶]trideca-1(13),9,11-trien-13-yl)oxy]-3,4,5-trihydroxyoxane-2-carboxylic acid
2-[4-(1,2-dihydroxyethyl)-5,11,12,13-tetrahydroxy-8-oxo-3,7-dioxatricyclo[7.4.0.0²,⁶]trideca-1(13),9,11-trien-10-yl]-3,4,8,9,10-pentahydroxy-6-oxo-6H-benzo[c]chromene-1-carboxylic acid = 6-{2-[4-(1,2-dihydroxyethyl)-5,11,12,13-tetrahydroxy-8-oxo-3,7-dioxatricyclo[7.4.0.0²,⁶]trideca-1(13),9,11-trien-10-yl]-3,4,8,9,10-pentahydroxy-6-oxo-6H-benzo[c]chromene-1-carbonyloxy}-3,4,5-trihydroxyoxane-2-carboxylic acid
2-[4-(1,2-dihydroxyethyl)-5,11,12,13-tetrahydroxy-8-oxo-3,7-dioxatricyclo[7.4.0.0²,⁶]trideca-1(13),9,11-trien-10-yl]-3,4,8,9,10-pentahydroxy-6-oxo-6H-benzo[c]chromene-1-carboxylic acid = 3,4,8,9,10-pentahydroxy-6-oxo-2-{5,11,12,13-tetrahydroxy-4-[1-hydroxy-2-(sulfooxy)ethyl]-8-oxo-3,7-dioxatricyclo[7.4.0.0²,⁶]trideca-1(13),9,11-trien-10-yl}-6H-benzo[c]chromene-1-carboxylic acid
2-[4-(1,2-dihydroxyethyl)-5,11,12,13-tetrahydroxy-8-oxo-3,7-dioxatricyclo[7.4.0.0²,⁶]trideca-1(13),9,11-trien-10-yl]-3,4,8,9,10-pentahydroxy-6-oxo-6H-benzo[c]chromene-1-carboxylic acid = 2-[4-(1,2-dihydroxyethyl)-11,12,13-trihydroxy-8-oxo-5-(sulfooxy)-3,7-dioxatricyclo[7.4.0.0²,⁶]trideca-1(13),9,11-trien-10-yl]-3,4,8,9,10-pentahydroxy-6-oxo-6H-benzo[c]chromene-1-carboxylic acid
2-[4-(1,2-dihydroxyethyl)-5,11,12,13-tetrahydroxy-8-oxo-3,7-dioxatricyclo[7.4.0.0²,⁶]trideca-1(13),9,11-trien-10-yl]-3,4,8,9,10-pentahydroxy-6-oxo-6H-benzo[c]chromene-1-carboxylic acid = 3,4,8,9,10-pentahydroxy-6-oxo-2-{5,11,12,13-tetrahydroxy-4-[2-hydroxy-1-(sulfooxy)ethyl]-8-oxo-3,7-dioxatricyclo[7.4.0.0²,⁶]trideca-1(13),9,11-trien-10-yl}-6H-benzo[c]chromene-1-carboxylic acid
Castacrenin B = [(5,6,12,13,14-pentahydroxy-9-oxo-11-{6,7,13,14-tetrahydroxy-3,10-dioxo-2,9-dioxatetracyclo[6.6.2.0⁴,¹⁶.0¹¹,¹⁵]hexadeca-1(15),4,6,8(16),11,13-hexaen-5-yl}-3,8-dioxatricyclo[8.4.0.0²,⁷]tetradeca-1(14),10,12-trien-4-yl)methoxy]sulfonic acid
Castacrenin B = [6,12,13,14-tetrahydroxy-4-(hydroxymethyl)-9-oxo-11-{6,7,13,14-tetrahydroxy-3,10-dioxo-2,9-dioxatetracyclo[6.6.2.0⁴,¹⁶.0¹¹,¹⁵]hexadeca-1(15),4,6,8(16),11,13-hexaen-5-yl}-3,8-dioxatricyclo[8.4.0.0²,⁷]tetradeca-1(14),10,12-trien-5-yl]oxidanesulfonic acid
Castacrenin B = [5,12,13,14-tetrahydroxy-4-(hydroxymethyl)-9-oxo-11-{6,7,13,14-tetrahydroxy-3,10-dioxo-2,9-dioxatetracyclo[6.6.2.0⁴,¹⁶.0¹¹,¹⁵]hexadeca-1(15),4,6,8(16),11,13-hexaen-5-yl}-3,8-dioxatricyclo[8.4.0.0²,⁷]tetradeca-1(14),10,12-trien-6-yl]oxidanesulfonic acid
3,4,8,9,10-pentahydroxy-6-oxo-7-[5,6,12,13,14-pentahydroxy-4-(hydroxymethyl)-9-oxo-3,8-dioxatricyclo[8.4.0.0²,⁷]tetradeca-1(14),10,12-trien-11-yl]-6H-benzo[c]chromene-1-carboxylic acid = 2-{[hydroxy({3,4,8,9,10-pentahydroxy-6-oxo-7-[5,6,12,13,14-pentahydroxy-4-(hydroxymethyl)-9-oxo-3,8-dioxatricyclo[8.4.0.0²,⁷]tetradeca-1(14),10,12-trien-11-yl]-6H-benzo[c]chromen-1-yl})methylidene]amino}acetic acid
3,4,8,9,10-pentahydroxy-6-oxo-7-[5,6,12,13,14-pentahydroxy-4-(hydroxymethyl)-9-oxo-3,8-dioxatricyclo[8.4.0.0²,⁷]tetradeca-1(14),10,12-trien-11-yl]-6H-benzo[c]chromene-1-carboxylic acid = 6-({1-carboxy-3,4,8,9-tetrahydroxy-6-oxo-7-[5,6,12,13,14-pentahydroxy-4-(hydroxymethyl)-9-oxo-3,8-dioxatricyclo[8.4.0.0²,⁷]tetradeca-1(14),10,12-trien-11-yl]-6H-benzo[c]chromen-10-yl}oxy)-3,4,5-trihydroxyoxane-2-carboxylic acid
3,4,8,9,10-pentahydroxy-6-oxo-7-[5,6,12,13,14-pentahydroxy-4-(hydroxymethyl)-9-oxo-3,8-dioxatricyclo[8.4.0.0²,⁷]tetradeca-1(14),10,12-trien-11-yl]-6H-benzo[c]chromene-1-carboxylic acid = 6-({1-carboxy-3,4,9,10-tetrahydroxy-6-oxo-7-[5,6,12,13,14-pentahydroxy-4-(hydroxymethyl)-9-oxo-3,8-dioxatricyclo[8.4.0.0²,⁷]tetradeca-1(14),10,12-trien-11-yl]-6H-benzo[c]chromen-8-yl}oxy)-3,4,5-trihydroxyoxane-2-carboxylic acid
3,4,8,9,10-pentahydroxy-6-oxo-7-[5,6,12,13,14-pentahydroxy-4-(hydroxymethyl)-9-oxo-3,8-dioxatricyclo[8.4.0.0²,⁷]tetradeca-1(14),10,12-trien-11-yl]-6H-benzo[c]chromene-1-carboxylic acid = 6-({1-carboxy-3,4,8,10-tetrahydroxy-6-oxo-7-[5,6,12,13,14-pentahydroxy-4-(hydroxymethyl)-9-oxo-3,8-dioxatricyclo[8.4.0.0²,⁷]tetradeca-1(14),10,12-trien-11-yl]-6H-benzo[c]chromen-9-yl}oxy)-3,4,5-trihydroxyoxane-2-carboxylic acid
3,4,8,9,10-pentahydroxy-6-oxo-7-[5,6,12,13,14-pentahydroxy-4-(hydroxymethyl)-9-oxo-3,8-dioxatricyclo[8.4.0.0²,⁷]tetradeca-1(14),10,12-trien-11-yl]-6H-benzo[c]chromene-1-carboxylic acid = 6-({1-carboxy-4,8,9,10-tetrahydroxy-6-oxo-7-[5,6,12,13,14-pentahydroxy-4-(hydroxymethyl)-9-oxo-3,8-dioxatricyclo[8.4.0.0²,⁷]tetradeca-1(14),10,12-trien-11-yl]-6H-benzo[c]chromen-3-yl}oxy)-3,4,5-trihydroxyoxane-2-carboxylic acid
3,4,8,9,10-pentahydroxy-6-oxo-7-[5,6,12,13,14-pentahydroxy-4-(hydroxymethyl)-9-oxo-3,8-dioxatricyclo[8.4.0.0²,⁷]tetradeca-1(14),10,12-trien-11-yl]-6H-benzo[c]chromene-1-carboxylic acid = 6-({1-carboxy-3,8,9,10-tetrahydroxy-6-oxo-7-[5,6,12,13,14-pentahydroxy-4-(hydroxymethyl)-9-oxo-3,8-dioxatricyclo[8.4.0.0²,⁷]tetradeca-1(14),10,12-trien-11-yl]-6H-benzo[c]chromen-4-yl}oxy)-3,4,5-trihydroxyoxane-2-carboxylic acid
3,4,8,9,10-pentahydroxy-6-oxo-7-[5,6,12,13,14-pentahydroxy-4-(hydroxymethyl)-9-oxo-3,8-dioxatricyclo[8.4.0.0²,⁷]tetradeca-1(14),10,12-trien-11-yl]-6H-benzo[c]chromene-1-carboxylic acid = 6-[(11-{1-carboxy-3,4,8,9,10-pentahydroxy-6-oxo-6H-benzo[c]chromen-7-yl}-5,6,13,14-tetrahydroxy-4-(hydroxymethyl)-9-oxo-3,8-dioxatricyclo[8.4.0.0²,⁷]tetradeca-1(10),11,13-trien-12-yl)oxy]-3,4,5-trihydroxyoxane-2-carboxylic acid
3,4,8,9,10-pentahydroxy-6-oxo-7-[5,6,12,13,14-pentahydroxy-4-(hydroxymethyl)-9-oxo-3,8-dioxatricyclo[8.4.0.0²,⁷]tetradeca-1(14),10,12-trien-11-yl]-6H-benzo[c]chromene-1-carboxylic acid = 6-[(11-{1-carboxy-3,4,8,9,10-pentahydroxy-6-oxo-6H-benzo[c]chromen-7-yl}-5,6,12,14-tetrahydroxy-4-(hydroxymethyl)-9-oxo-3,8-dioxatricyclo[8.4.0.0²,⁷]tetradeca-1(14),10,12-trien-13-yl)oxy]-3,4,5-trihydroxyoxane-2-carboxylic acid
3,4,8,9,10-pentahydroxy-6-oxo-7-[5,6,12,13,14-pentahydroxy-4-(hydroxymethyl)-9-oxo-3,8-dioxatricyclo[8.4.0.0²,⁷]tetradeca-1(14),10,12-trien-11-yl]-6H-benzo[c]chromene-1-carboxylic acid = 6-[(11-{1-carboxy-3,4,8,9,10-pentahydroxy-6-oxo-6H-benzo[c]chromen-7-yl}-5,6,12,13-tetrahydroxy-4-(hydroxymethyl)-9-oxo-3,8-dioxatricyclo[8.4.0.0²,⁷]tetradeca-1(14),10,12-trien-14-yl)oxy]-3,4,5-trihydroxyoxane-2-carboxylic acid
3,4,8,9,10-pentahydroxy-6-oxo-7-[5,6,12,13,14-pentahydroxy-4-(hydroxymethyl)-9-oxo-3,8-dioxatricyclo[8.4.0.0²,⁷]tetradeca-1(14),10,12-trien-11-yl]-6H-benzo[c]chromene-1-carboxylic acid = 3,4,5-trihydroxy-6-{3,4,8,9,10-pentahydroxy-6-oxo-7-[5,6,12,13,14-pentahydroxy-4-(hydroxymethyl)-9-oxo-3,8-dioxatricyclo[8.4.0.0²,⁷]tetradeca-1(14),10,12-trien-11-yl]-6H-benzo[c]chromene-1-carbonyloxy}oxane-2-carboxylic acid
3,4,8,9,10-pentahydroxy-6-oxo-7-[5,6,12,13,14-pentahydroxy-4-(hydroxymethyl)-9-oxo-3,8-dioxatricyclo[8.4.0.0²,⁷]tetradeca-1(14),10,12-trien-11-yl]-6H-benzo[c]chromene-1-carboxylic acid = 3,4,8,9,10-pentahydroxy-6-oxo-7-{5,6,12,13,14-pentahydroxy-9-oxo-4-[(sulfooxy)methyl]-3,8-dioxatricyclo[8.4.0.0²,⁷]tetradeca-1(14),10,12-trien-11-yl}-6H-benzo[c]chromene-1-carboxylic acid
3,4,8,9,10-pentahydroxy-6-oxo-7-[5,6,12,13,14-pentahydroxy-4-(hydroxymethyl)-9-oxo-3,8-dioxatricyclo[8.4.0.0²,⁷]tetradeca-1(14),10,12-trien-11-yl]-6H-benzo[c]chromene-1-carboxylic acid = 3,4,8,9,10-pentahydroxy-6-oxo-7-[6,12,13,14-tetrahydroxy-4-(hydroxymethyl)-9-oxo-5-(sulfooxy)-3,8-dioxatricyclo[8.4.0.0²,⁷]tetradeca-1(14),10,12-trien-11-yl]-6H-benzo[c]chromene-1-carboxylic acid
3,4,8,9,10-pentahydroxy-6-oxo-7-[5,6,12,13,14-pentahydroxy-4-(hydroxymethyl)-9-oxo-3,8-dioxatricyclo[8.4.0.0²,⁷]tetradeca-1(14),10,12-trien-11-yl]-6H-benzo[c]chromene-1-carboxylic acid = 3,4,8,9,10-pentahydroxy-6-oxo-7-[5,12,13,14-tetrahydroxy-4-(hydroxymethyl)-9-oxo-6-(sulfooxy)-3,8-dioxatricyclo[8.4.0.0²,⁷]tetradeca-1(14),10,12-trien-11-yl]-6H-benzo[c]chromene-1-carboxylic acid
3,4,8,9,10-pentahydroxy-6-oxo-2-[5,6,12,13,14-pentahydroxy-4-(hydroxymethyl)-9-oxo-3,8-dioxatricyclo[8.4.0.0²,⁷]tetradeca-1(14),10,12-trien-11-yl]-6H-benzo[c]chromene-1-carboxylic acid = 2-({3,4,8,9,10-pentahydroxy-6-oxo-2-[5,6,12,13,14-pentahydroxy-4-(hydroxymethyl)-9-oxo-3,8-dioxatricyclo[8.4.0.0²,⁷]tetradeca-1(14),10,12-trien-11-yl]-6H-benzo[c]chromen-1-yl}formamido)acetic acid
3,4,8,9,10-pentahydroxy-6-oxo-2-[5,6,12,13,14-pentahydroxy-4-(hydroxymethyl)-9-oxo-3,8-dioxatricyclo[8.4.0.0²,⁷]tetradeca-1(14),10,12-trien-11-yl]-6H-benzo[c]chromene-1-carboxylic acid = 6-({1-carboxy-3,4,8,9-tetrahydroxy-6-oxo-2-[5,6,12,13,14-pentahydroxy-4-(hydroxymethyl)-9-oxo-3,8-dioxatricyclo[8.4.0.0²,⁷]tetradeca-1(14),10,12-trien-11-yl]-6H-benzo[c]chromen-10-yl}oxy)-3,4,5-trihydroxyoxane-2-carboxylic acid
3,4,8,9,10-pentahydroxy-6-oxo-2-[5,6,12,13,14-pentahydroxy-4-(hydroxymethyl)-9-oxo-3,8-dioxatricyclo[8.4.0.0²,⁷]tetradeca-1(14),10,12-trien-11-yl]-6H-benzo[c]chromene-1-carboxylic acid = 6-({1-carboxy-4,8,9,10-tetrahydroxy-6-oxo-2-[5,6,12,13,14-pentahydroxy-4-(hydroxymethyl)-9-oxo-3,8-dioxatricyclo[8.4.0.0²,⁷]tetradeca-1(14),10,12-trien-11-yl]-6H-benzo[c]chromen-3-yl}oxy)-3,4,5-trihydroxyoxane-2-carboxylic acid
3,4,8,9,10-pentahydroxy-6-oxo-2-[5,6,12,13,14-pentahydroxy-4-(hydroxymethyl)-9-oxo-3,8-dioxatricyclo[8.4.0.0²,⁷]tetradeca-1(14),10,12-trien-11-yl]-6H-benzo[c]chromene-1-carboxylic acid = 6-({1-carboxy-3,8,9,10-tetrahydroxy-6-oxo-2-[5,6,12,13,14-pentahydroxy-4-(hydroxymethyl)-9-oxo-3,8-dioxatricyclo[8.4.0.0²,⁷]tetradeca-1(14),10,12-trien-11-yl]-6H-benzo[c]chromen-4-yl}oxy)-3,4,5-trihydroxyoxane-2-carboxylic acid
3,4,8,9,10-pentahydroxy-6-oxo-2-[5,6,12,13,14-pentahydroxy-4-(hydroxymethyl)-9-oxo-3,8-dioxatricyclo[8.4.0.0²,⁷]tetradeca-1(14),10,12-trien-11-yl]-6H-benzo[c]chromene-1-carboxylic acid = 6-({1-carboxy-3,4,9,10-tetrahydroxy-6-oxo-2-[5,6,12,13,14-pentahydroxy-4-(hydroxymethyl)-9-oxo-3,8-dioxatricyclo[8.4.0.0²,⁷]tetradeca-1(14),10,12-trien-11-yl]-6H-benzo[c]chromen-8-yl}oxy)-3,4,5-trihydroxyoxane-2-carboxylic acid
3,4,8,9,10-pentahydroxy-6-oxo-2-[5,6,12,13,14-pentahydroxy-4-(hydroxymethyl)-9-oxo-3,8-dioxatricyclo[8.4.0.0²,⁷]tetradeca-1(14),10,12-trien-11-yl]-6H-benzo[c]chromene-1-carboxylic acid = 6-({1-carboxy-3,4,8,10-tetrahydroxy-6-oxo-2-[5,6,12,13,14-pentahydroxy-4-(hydroxymethyl)-9-oxo-3,8-dioxatricyclo[8.4.0.0²,⁷]tetradeca-1(14),10,12-trien-11-yl]-6H-benzo[c]chromen-9-yl}oxy)-3,4,5-trihydroxyoxane-2-carboxylic acid
3,4,8,9,10-pentahydroxy-6-oxo-2-[5,6,12,13,14-pentahydroxy-4-(hydroxymethyl)-9-oxo-3,8-dioxatricyclo[8.4.0.0²,⁷]tetradeca-1(14),10,12-trien-11-yl]-6H-benzo[c]chromene-1-carboxylic acid = 6-[(11-{1-carboxy-3,4,8,9,10-pentahydroxy-6-oxo-6H-benzo[c]chromen-2-yl}-5,6,13,14-tetrahydroxy-4-(hydroxymethyl)-9-oxo-3,8-dioxatricyclo[8.4.0.0²,⁷]tetradeca-1(10),11,13-trien-12-yl)oxy]-3,4,5-trihydroxyoxane-2-carboxylic acid
3,4,8,9,10-pentahydroxy-6-oxo-2-[5,6,12,13,14-pentahydroxy-4-(hydroxymethyl)-9-oxo-3,8-dioxatricyclo[8.4.0.0²,⁷]tetradeca-1(14),10,12-trien-11-yl]-6H-benzo[c]chromene-1-carboxylic acid = 6-[(11-{1-carboxy-3,4,8,9,10-pentahydroxy-6-oxo-6H-benzo[c]chromen-2-yl}-5,6,12,14-tetrahydroxy-4-(hydroxymethyl)-9-oxo-3,8-dioxatricyclo[8.4.0.0²,⁷]tetradeca-1(14),10,12-trien-13-yl)oxy]-3,4,5-trihydroxyoxane-2-carboxylic acid
3,4,8,9,10-pentahydroxy-6-oxo-2-[5,6,12,13,14-pentahydroxy-4-(hydroxymethyl)-9-oxo-3,8-dioxatricyclo[8.4.0.0²,⁷]tetradeca-1(14),10,12-trien-11-yl]-6H-benzo[c]chromene-1-carboxylic acid = 6-[(11-{1-carboxy-3,4,8,9,10-pentahydroxy-6-oxo-6H-benzo[c]chromen-2-yl}-5,6,12,13-tetrahydroxy-4-(hydroxymethyl)-9-oxo-3,8-dioxatricyclo[8.4.0.0²,⁷]tetradeca-1(14),10,12-trien-14-yl)oxy]-3,4,5-trihydroxyoxane-2-carboxylic acid
3,4,8,9,10-pentahydroxy-6-oxo-2-[5,6,12,13,14-pentahydroxy-4-(hydroxymethyl)-9-oxo-3,8-dioxatricyclo[8.4.0.0²,⁷]tetradeca-1(14),10,12-trien-11-yl]-6H-benzo[c]chromene-1-carboxylic acid = 3,4,5-trihydroxy-6-{3,4,8,9,10-pentahydroxy-6-oxo-2-[5,6,12,13,14-pentahydroxy-4-(hydroxymethyl)-9-oxo-3,8-dioxatricyclo[8.4.0.0²,⁷]tetradeca-1(14),10,12-trien-11-yl]-6H-benzo[c]chromene-1-carbonyloxy}oxane-2-carboxylic acid
3,4,8,9,10-pentahydroxy-6-oxo-2-[5,6,12,13,14-pentahydroxy-4-(hydroxymethyl)-9-oxo-3,8-dioxatricyclo[8.4.0.0²,⁷]tetradeca-1(14),10,12-trien-11-yl]-6H-benzo[c]chromene-1-carboxylic acid = 3,4,8,9,10-pentahydroxy-6-oxo-2-{5,6,12,13,14-pentahydroxy-9-oxo-4-[(sulfooxy)methyl]-3,8-dioxatricyclo[8.4.0.0²,⁷]tetradeca-1(14),10,12-trien-11-yl}-6H-benzo[c]chromene-1-carboxylic acid
3,4,8,9,10-pentahydroxy-6-oxo-2-[5,6,12,13,14-pentahydroxy-4-(hydroxymethyl)-9-oxo-3,8-dioxatricyclo[8.4.0.0²,⁷]tetradeca-1(14),10,12-trien-11-yl]-6H-benzo[c]chromene-1-carboxylic acid = 3,4,8,9,10-pentahydroxy-6-oxo-2-[6,12,13,14-tetrahydroxy-4-(hydroxymethyl)-9-oxo-5-(sulfooxy)-3,8-dioxatricyclo[8.4.0.0²,⁷]tetradeca-1(14),10,12-trien-11-yl]-6H-benzo[c]chromene-1-carboxylic acid
3,4,8,9,10-pentahydroxy-6-oxo-2-[5,6,12,13,14-pentahydroxy-4-(hydroxymethyl)-9-oxo-3,8-dioxatricyclo[8.4.0.0²,⁷]tetradeca-1(14),10,12-trien-11-yl]-6H-benzo[c]chromene-1-carboxylic acid = 3,4,8,9,10-pentahydroxy-6-oxo-2-[5,12,13,14-tetrahydroxy-4-(hydroxymethyl)-9-oxo-6-(sulfooxy)-3,8-dioxatricyclo[8.4.0.0²,⁷]tetradeca-1(14),10,12-trien-11-yl]-6H-benzo[c]chromene-1-carboxylic acid
5-Hydroxy-7,3',4'-trimethoxy-8-methylisoflavone 5-neohesperidoside = 6-({2-[(2-{[3-(3,4-dimethoxyphenyl)-7-methoxy-8-methyl-4-oxo-4H-chromen-5-yl]oxy}-4,5-dihydroxy-6-(hydroxymethyl)oxan-3-yl)oxy]-4,5-dihydroxy-6-methyloxan-3-yl}oxy)-3,4,5-trihydroxyoxane-2-carboxylic acid
5-Hydroxy-7,3',4'-trimethoxy-8-methylisoflavone 5-neohesperidoside = 6-({2-[(2-{[3-(3,4-dimethoxyphenyl)-7-methoxy-8-methyl-4-oxo-4H-chromen-5-yl]oxy}-4,5-dihydroxy-6-(hydroxymethyl)oxan-3-yl)oxy]-3,5-dihydroxy-6-methyloxan-4-yl}oxy)-3,4,5-trihydroxyoxane-2-carboxylic acid
5-Hydroxy-7,3',4'-trimethoxy-8-methylisoflavone 5-neohesperidoside = 6-({6-[(2-{[3-(3,4-dimethoxyphenyl)-7-methoxy-8-methyl-4-oxo-4H-chromen-5-yl]oxy}-4,5-dihydroxy-6-(hydroxymethyl)oxan-3-yl)oxy]-4,5-dihydroxy-2-methyloxan-3-yl}oxy)-3,4,5-trihydroxyoxane-2-carboxylic acid
5-Hydroxy-7,3',4'-trimethoxy-8-methylisoflavone 5-neohesperidoside = 6-[(2-{[3-(3,4-dimethoxyphenyl)-7-methoxy-8-methyl-4-oxo-4H-chromen-5-yl]oxy}-5-hydroxy-6-(hydroxymethyl)-3-[(3,4,5-trihydroxy-6-methyloxan-2-yl)oxy]oxan-4-yl)oxy]-3,4,5-trihydroxyoxane-2-carboxylic acid
5-Hydroxy-7,3',4'-trimethoxy-8-methylisoflavone 5-neohesperidoside = 6-[(6-{[3-(3,4-dimethoxyphenyl)-7-methoxy-8-methyl-4-oxo-4H-chromen-5-yl]oxy}-4-hydroxy-2-(hydroxymethyl)-5-[(3,4,5-trihydroxy-6-methyloxan-2-yl)oxy]oxan-3-yl)oxy]-3,4,5-trihydroxyoxane-2-carboxylic acid
5-Hydroxy-7,3',4'-trimethoxy-8-methylisoflavone 5-neohesperidoside = 6-[(6-{[3-(3,4-dimethoxyphenyl)-7-methoxy-8-methyl-4-oxo-4H-chromen-5-yl]oxy}-3,4-dihydroxy-5-[(3,4,5-trihydroxy-6-methyloxan-2-yl)oxy]oxan-2-yl)methoxy]-3,4,5-trihydroxyoxane-2-carboxylic acid
3-(3,4-dimethoxyphenyl)-7-methoxy-8-methyl-5-{[3,4,5-trihydroxy-6-(hydroxymethyl)oxan-2-yl]oxy}-4H-chromen-4-one = 6-[(2-{[3-(3,4-dimethoxyphenyl)-7-methoxy-8-methyl-4-oxo-4H-chromen-5-yl]oxy}-4,5-dihydroxy-6-(hydroxymethyl)oxan-3-yl)oxy]-3,4,5-trihydroxyoxane-2-carboxylic acid
3-(3,4-dimethoxyphenyl)-7-methoxy-8-methyl-5-{[3,4,5-trihydroxy-6-(hydroxymethyl)oxan-2-yl]oxy}-4H-chromen-4-one = 6-[(2-{[3-(3,4-dimethoxyphenyl)-7-methoxy-8-methyl-4-oxo-4H-chromen-5-yl]oxy}-3,5-dihydroxy-6-(hydroxymethyl)oxan-4-yl)oxy]-3,4,5-trihydroxyoxane-2-carboxylic acid
3-(3,4-dimethoxyphenyl)-7-methoxy-8-methyl-5-{[3,4,5-trihydroxy-6-(hydroxymethyl)oxan-2-yl]oxy}-4H-chromen-4-one = 6-[(6-{[3-(3,4-dimethoxyphenyl)-7-methoxy-8-methyl-4-oxo-4H-chromen-5-yl]oxy}-4,5-dihydroxy-2-(hydroxymethyl)oxan-3-yl)oxy]-3,4,5-trihydroxyoxane-2-carboxylic acid
3-(3,4-dimethoxyphenyl)-7-methoxy-8-methyl-5-{[3,4,5-trihydroxy-6-(hydroxymethyl)oxan-2-yl]oxy}-4H-chromen-4-one = 6-[(6-{[3-(3,4-dimethoxyphenyl)-7-methoxy-8-methyl-4-oxo-4H-chromen-5-yl]oxy}-3,4,5-trihydroxyoxan-2-yl)methoxy]-3,4,5-trihydroxyoxane-2-carboxylic acid
2-(2,4-dihydroxyphenyl)-3-(3,7-dimethylocta-2,6-dien-1-yl)-6,7-dihydroxy-4H-chromen-4-one = 6-{[2-(2,4-dihydroxyphenyl)-3-(3,7-dimethylocta-2,6-dien-1-yl)-7-hydroxy-4-oxo-4H-chromen-6-yl]oxy}-3,4,5-trihydroxyoxane-2-carboxylic acid
2-(2,4-dihydroxyphenyl)-3-(3,7-dimethylocta-2,6-dien-1-yl)-6,7-dihydroxy-4H-chromen-4-one = 6-{[2-(2,4-dihydroxyphenyl)-3-(3,7-dimethylocta-2,6-dien-1-yl)-6-hydroxy-4-oxo-4H-chromen-7-yl]oxy}-3,4,5-trihydroxyoxane-2-carboxylic acid